Relations of Homo sapiens PROKR1 in Comparative Toxicogenomics Database, through Pathway Commons

PROKR1 is affected by 2,3,7,8-tetrachlorodibenzodioxine [PMID 19933214, 27913140]; Resveratrol [PMID 23557933]; benzo[a]pyrene [PMID 27901495].